Automatic matches of the figure's words to Homo sapiens gene names (unchecked): SARDH, SRL, NR1I2, IH, JAK1, JAK2, JAK3, TYK2, IL6ST, LRPPRC, IL6, STAT3

Caption: Cis and trans IL6 signaling pathways. The cis pathway is mediated by mIL6R as an anti-inflammatory, while the trans-signaling pathway is mediated by sIL6-R as a pro-inflammatory. Both the IL-6 signaling pathways converge in the activation of the JAK/STAT pathway. Phosphorylation of the receptor associated JAK1 is induced by the binding of numerous cytokines or growth factors to their specific receptors; then, STAT3 phosphorylation occurs via JAK1. Phosphorylated STAT3 is dimerized and transferred to the nucleus, which causes the expression of target genes contributing to angiogenesis, proliferation, immunosuppression, and inflammation; IL6: Interlukine 6, mIL6R: membrane form of IL-6 receptor, sIL6-R: soluble form of IL-6 receptor, JAK: Janus kinase, STAT: signal transducer and activator of transcription.
Paper: Infection of Human Cells by SARS-CoV-2 and Molecular Overview of Gastrointestinal, Neurological, and Hepatic Problems in COVID-19 Patients. Mahdie Rahban, et al. J Clin Med. 2021 Nov;10(21):4802. PMC8584649, F1
Pathway figure: Infection of Human Cells by SARS-CoV-2 and Molecular Overview of Gastrointestinal, Neurological, and Hepatic Problems in COVID-19 Patients
